MNXR203219: reaction in the MetaNetX namespace

Reaction: S-adenosyl-L-homocysteine + (R)-6-O-methylnorprotosinomenine + H(+) = S-adenosyl-L-methionine + (R)-norprotosinomenine
Mass and charge balanced.
Compounds:
- S-adenosyl-L-homocysteine (MNXM1102167; chebi:57856), C14H20N6O5S, charge 0, SMILES NC1=NC=NC2=C1N=CN2[C@@H]1O[C@H](CSCC[C@H]([NH3+])C(=O)[O-])[C@@H](O)[C@H]1O
- (R)-6-O-methylnorprotosinomenine (MNXM1411768; chebi:231633), C19H24NO4, charge 1, SMILES COC1=CC2=C(C=C1OC)[C@@H](CC1=CC(O)=C(OC)C=C1)[NH2+]CC2
- H(+) (MNXM1; mnx:PROTON), H, charge 1, SMILES [H+]
- S-adenosyl-L-methionine (MNXM1363767; chebi:59789), C15H23N6O5S, charge 1, SMILES C[S+](CC[C@H]([NH3+])C(=O)[O-])C[C@H]1O[C@@H](N2C=NC3=C2N=CN=C3N)[C@H](O)[C@@H]1O
- (R)-norprotosinomenine (MNXM1411767; chebi:231631), C18H22NO4, charge 1, SMILES COC1=CC2=C(C=C1O)CC[NH2+][C@@H]2CC1=CC(O)=C(OC)C=C1

The same reaction in each source database:
- Rhea 80699: (R)-norprotosinomenine + S-adenosyl-L-methionine = (R)-6-O-methylnorprotosinomenine + S-adenosyl-L-homocysteine + H(+)
